SynGO synapse annotation of Ube2m
Organism: Mus musculus
Type: Gene Ontology causal activity model
Rationale: Figure 4: NEDD8-conjugating enzyme Ubc12 (UBE2M) is present in pre- and post-synaptic biochemical fractions from mouse hippocampi. Blotting all neddylated proteins showed many Ubc12 targets in pre- and post-synapse. Furthermore, authors show that neddylation (which directly involves Ubc12) takes place at the synapse.. Experimental description: Results, Figure 4 legend: "This panel shows an immunoblot of synaptosomal fractions from mouse hippocampi." antibody: Anti-Ubc12, rabbit, Lifespan BioSciences, #LS-B432

Annotated activities:
1. activity of Ube2m [cell fractionation, immunodetection assay, qualitative western immunoblotting: PMID 25581363]
   occurs in: presynapse (part of hippocampal formation) [PMID 25581363]

Gene products: Ube2m